Neferine attenuates development of testosterone-induced benign prostatic hyperplasia in mice by regulating androgen and TGFB/Smad signaling pathways
Neferine attenuates development of testosterone-induced benign prostatic hyperplasia in mice by regulating androgen and TGF-β/Smad signaling pathways. Chi-Ming Liu, et al. Saudi Pharm J. 2023 Jul;31(7):1219-1228. PMC10244910, F10

Mechanism of neferine inhibition of prostate growth in testosterone propionate-induced BPH mouse model and in testosterone-stimulated WPMY-1 cells. In the present study, neferine blocked androgen /AR signaling pathway, TGF-β/Smad signaling pathway and reversed EMT in the prostate. EMT: epithelial-mesenchymal transition; Nef: neferine; PSA: prostate specific antigen; AR: androgen receptor; DHT: dihydrotestosterone; ARE: androgen response elements; TGF-β: transforming growth factor-β.

Possible Homo sapiens genes, matched automatically to the figure's text: TGFBR2, SMAD3, SMAD2
